Text mining of the figure suggests these Homo sapiens genes: APC, GSK3B, CTNNB1

Caption: Wnt/β-catenin signaling pathway in tumor progression. The extracellular, cytoplasmic, and nuclear signaling events that constitute the Wnt/β-catenin signaling pathway can be therapeutically manipulated. β-catenin promotes the transcription of genes that are essential for CSCs, tumor metastasis, EMT, and tumor immunity after moving into the nucleus and interacting with TCF/LEF and a number of co-activators.
Paper: Targeting Wnt/β-Catenin Pathway by Flavonoids: Implication for Cancer Therapeutics. Pratibha Pandey, et al. Nutrients. 2023 May;15(9). PMC10181252, F1
Pathway figure: Wnt/Beta-catenin signaling pathway in tumor progression
